Text mining of the figure suggests these Homo sapiens genes: RSPO1, SRY, SF1, SOX9, FGF9, FST, AMH, DHH
Text mining of the figure suggests these Mus musculus genes: Rspo1, Sry, Sf1, Sox9, Fgf9, Fst, Amh, Dhh

Caption: Simple molecular pathway for sex determination in the mammalian gonads. In SRY-positive bipotential gonads, SRY binds to multiple gonad-specific enhancer elements of the SOX9 promoter to upregulate its expression, along with DAX1 and SF1. SOX9 in turn represses SRY in a negative feedback loop, whereas fibroblast growth factor-9 (FGF9) stabilizes SOX9 expression, as confirmed in FGF9-null XY sex-reversed mice. During testis differentiation, SRY, SOX9 or both also act to downregulate the ovarian pathway by suppressing RSPO1 during a key window in early development. In the absence of SRY, levels of RSPO1 rise and cause increased WNT4 activity and β-catenin (β-Cat) signaling by inhibiting internalization of the WNT co-receptor, low-density lipoprotein receptor–related protein-6 (LRP6; ), resulting in an ovary. WNT4 antagonizes the expression of activin B (INHBB) and induces the activin B antagonist, follistatin (FST), theoretically through β-catenin, preventing testis vasculature development. Other male genes downstream of SRY include GATA-binding protein-4 (GATA4), Zinc finger protein, multitype-2 (ZFPM2, also know as FOG2), Wilm's tumor-1 (WT1) and NR0B1 (DAX1), whereas the gonadal target genes of SOX9 include AMH, FGF9, desert hedgehog (DHH), prostaglandin D synthase (PTGDS), and VANIN1 (VNN1). Solid lines, known effect; dashed lines, postulated effect. Arrows, positive regulation; blunted-end lines, negative regulation.
Paper: The biology of infertility: research advances and clinical challenges. Martin M Matzuk, et al. Nat Med. 2008 Nov;14(11):1197-1213. PMC3786590, F1
Pathway figure: Simple molecular pathway for sex determination in the mammalian gonads
